MNXR197375: flavan-3-ol:NADP+ oxidoreductase

Reaction: (-)-epicatechin (MNXM1371117) + 2 NADP(+) (MNXM5) = cyanidin (MNXM1372542) + 3 H(+) (MNXM1) + 2 NADPH (MNXM738702)
Mass and charge balanced.
Compounds:
- (-)-epicatechin (MNXM1371117; chebi:90), C15H14O6, charge 0, SMILES OC1=CC2=C(C[C@@H](O)[C@@H](C3=CC(O)=C(O)C=C3)O2)C(O)=C1
- NADP(+) (MNXM5; chebi:58349), C21H25N7O17P3, charge -3, SMILES NC(=O)C1=CC=C[N+]([C@@H]2O[C@H](COP(=O)([O-])OP(=O)([O-])OC[C@H]3O[C@@H](N4C=NC5=C4N=CN=C5N)[C@H](OP(=O)([O-])[O-])[C@@H]3O)[C@@H](O)[C@H]2O)=C1
- cyanidin (MNXM1372542; chebi:71682), C15H9O6, charge -1, SMILES [O-]C1=CC(O)=CC2=[O+]C(C3=CC(O)=C(O)C=C3)=C([O-])C=C12
- H(+) (MNXM1; mnx:PROTON), H, charge 1, SMILES [H+]
- NADPH (MNXM738702; chebi:57783), C21H26N7O17P3, charge -4, SMILES NC(=O)C1=CN([C@@H]2O[C@H](COP(=O)([O-])OP(=O)([O-])OC[C@H]3O[C@@H](N4C=NC5=C4N=CN=C5N)[C@H](OP(=O)([O-])[O-])[C@@H]3O)[C@@H](O)[C@H]2O)C=CC1
EC numbers: 1.3.1.77 (anthocyanidin reductase [(2R,3R)-flavan-3-ol-forming])

The same reaction in each source database:
- KEGG R06542 (flavan-3-ol:NADP+ oxidoreductase): (-)-Epicatechin + 2 NADP+ <=> Cyanidin + 2 NADPH + H+
- MetaCyc RXN-9725: (-)-epicatechin + 2 NADP+ <= cyanidin + 2 NADPH + 3 H+
